# The Haemolytic Lectin, CEL-III (CEL-III) Family (TC 1.C.96)

Transporter Classification Database family. Class 1: Channels/Pores; subclass 1.C: Pore-Forming Toxins (Proteins and Peptides). 11 transport systems.

1.C.96.1.1  The haemolytic lectin, CEL-III (Uchida et al. 2004)CEL-III heptamerizes via a large structural transition from alpha-helices to a beta-barrel during the transmembrane pore-formation process (Unno et al. 2014).
Example: CEL-III of Cucumaria echinata (Q868M7) [Echinoderms]
Substrates: molecule
Protein: cel3 (Q868M7) - Galactose/N-acetylgalactosamine-binding lectin CEL-III - Pseudocnus echinatus (Sea cucumber) (Cucumaria echinata) - Cytoplasmic vesicle / Multi-pass membrane protein
Structures: 1VCL, 2Z48, 2Z49, 3W9T
PMIDs: 10561549, 15194688
Pfam: PF00652

1.C.96.1.2  Putative pore-forming lectin toxin of 481 aas.
Example: Putative toxin of Acropora millepora (Staghorn coral) [Animals]
Substrates: molecule
Protein: B7T137 - Putative uncharacterized protein - Acropora millepora (Staghorn coral)

1.C.96.1.3  Putative uncharacterized α-1,2-mannosidase of 608 aas
Example: UP of Streptomyces rubidus
Protein: SEP01755.1 - alpha-1,2-mannosidase, putative - Streptomyces rubidus

1.C.96.1.4  Uncharacterized protein of 278 aas
Example: UP of Delftia tsuruhatensis
Protein: WP_043791913.1 - hypothetical protein - Delftia tsuruhatensis - 1 TMS

1.C.96.2.1  Uncharacterized protein of 514 aas
Example: UP of Moritella sp. PE36 [Proteobacteria]
Protein: A6FHW7 - Uncharacterized protein - Moritella sp. PE36

1.C.96.2.2  Uncharacterized protein of 255 aas and 0 TMSs
Example: UP of Photorhabdus temperata
Protein: T0QHP5 - Uncharacterized protein - Photorhabdus temperata subsp. temperata M1021

1.C.96.2.3  Uncharacterized protein of 249 aa
Example: UP of Brevibacillus laterosporus
Protein: WP_094701055.1 - hypothetical protein - Brevibacillus laterosporus

1.C.96.2.4  Uncharacterized protein of 271 aas
Example: UP of Polaromonas glacialis
Protein: WP_029528381.1 - hypothetical protein - Polaromonas glacialis

1.C.96.3.1  Uncharacterized protein of 376 aas
Example: UP of Streptomyces griseofuscus
Protein: WP_037650587.1 - hypothetical protein - Streptomyces griseofuscus

1.C.96.3.2  Uncharacterized protein of 413 aas
Example: UP of Murinocardiopsis flavida
Protein: WP_106581376.1 - hypothetical protein - Murinocardiopsis flavida - 1 TMS

1.C.96.3.3  Uncharacterized protein of 373 aas
Example: UP of Nocardiopsis sp.
Protein: WP_116248380.1 - hypothetical protein - Nocardiopsis sp. FIRDI 009